EC 4.2.1.75: uroporphyrinogen-III synthase (BRENDA) (part 3 of 3)
Reaction: Hydroxymethylbilane = uroporphyrinogen III + H2O

Purification:
- expression in Escherichia coli; Bacillus subtilis [Stamford 1995]
- from overproducing strain; Escherichia coli [Alwan 1989]
- Ni-NTA column chromatography and Superdex 75 gel filtration; Homo sapiens [Ben Bdira 2014]
- partial; Homo sapiens [Frydman 1974]
- recombinant; Homo sapiens [Omata 2004]
- recombinant His-tagged enzyme from Escherichia coli; Synechococcus elongatus PCC 7942 = FACHB-805 [Roessner 2002]
- recombinant His-tagged enzyme from Escherichia coli strain BL21(DE3) by nickel affinity and anion exchange chromatography, and gel filtration to homogeneity; Arabidopsis thaliana [Tan 2008]
- recombinant His-tagged enzyme from Escherichia coli strain BL21(DE3) by nickel affinity chromatography, the tag is cleaved off by TEV, followed by gel filtration; Thermus thermophilus [Schubert 2008]
- recombinant His6-tagged enzyme from Escherichia coli strain BL21 (DE3) by nickel affinity chromatography, anion exchange chromatography, and gel filtration; Pseudomonas syringae [Peng 2011]
- recombinant N-terminally His-tagged enzyme from Escherichia coli strain strain BL21(DE3) by ultrafiltration, nickel affinity and anion exchange chromatography, followed by gel filtration to homogeneity; Homo sapiens [Cunha 2007]
- recombinant wild-type UROIIIS and 25 point mutants in Escherichia coli to over 97% purity; Homo sapiens [Fortian 2011a]

Renaturation:
- recombinant His-tagged wild-type enzyme from Escherichia coli, to homogeneity; Homo sapiens [Mathews 2001]

Names used:
- CobA/HemD; Limosilactobacillus reuteri [Vannini 2011]
- hydroxymethylbilane hydrolyase, cyclizing; Homo sapiens [Vargas 2008]
- U3S; Homo sapiens, Synechococcus elongatus PCC 7942 = FACHB-805, Thermus thermophilus, Pseudomonas syringae [Schubert 2002, Mathews 2001, Roessner 2002, Schubert 2008, Peng 2011]
- URO synthase; Homo sapiens [Kang 2009]
- uro'gen III synthase; Homo sapiens [Omata 2004]
- URO-synthase; Mus musculus, Homo sapiens, Felis catus [Bishop 2006, Cunha 2007, Bishop 2010, Clavero 2010]
- UROIIIS; Homo sapiens, Pseudomonas syringae [Fortian 2009, Fortian 2011a, Fortian 2011b, Ben Bdira 2014]
- Uroporphyrinogen III cosynthase; Homo sapiens [Wiederholt 2006, Moghbeli 2012]
- Uroporphyrinogen III synthase; Homo sapiens, Synechococcus elongatus PCC 7942 = FACHB-805, Mus musculus, Danio rerio, Arabidopsis thaliana, Thermus thermophilus, Hordeum vulgare, Pseudomonas syringae, Limosilactobacillus reuteri [Schubert 2002, Mathews 2001, Roessner 2002, Bishop 2006, Hanaoka 2007, Cunha 2007, Tan 2008, Schubert 2008, Fortian 2009, Vargas 2008, Silva 2008, Bishop 2010, Kang 2009, Ayliffe 2009, Fortian 2011a, Peng 2011, Vannini 2011, Fortian 2011b, Ben Bdira 2014]
- uroporphyrinogen-III-synthase; Felis catus [Clavero 2010]
- UROS; Danio rerio, Arabidopsis thaliana, Homo sapiens, Hordeum vulgare [Hanaoka 2007, Tan 2008, Vargas 2008, Ayliffe 2009, Aguilera 2016]

KM (mM):
- enzyme kinetics in relation to enzyme stability of wild-type and mutant enzymes, wild-type UROIIIS Is a kinetically stable protein, overview; Homo sapiens [Fortian 2009]

Temperature Range [°C]:
- 37 52 the isothermal unfolding rate is determined in the range of 37°C-52°C; Homo sapiens [Fortian 2009]

Temperature Stability [°C]:
- UROIIIS is a thermolabile enzyme undergoing irreversible denaturation, unfolding kinetics of wild-type UROIIIS and mutants, circular dichroism, overview. A helical region in the molecule is essential to retain the kinetic stability of the folded conformation; Homo sapiens [Fortian 2009]

pH Optimum:
- 8 assay at; Homo sapiens [Fortian 2009]

References:
[Frydman 1974] Frydman, R.B.; Feinstein, G. Studies on porphobilinogen deaminase and uroporphyrinogen III cosynthase from human erythrocytes (1974), Biochim. Biophys. Acta, 350, 358-373.
[Stamford 1995] Stamford, N.P.J.; Capretta, A.; Battersby, A.R. Expression, purification and characterisation of the product from the Bacillus subtilis hemD gene, uroporphyrinogen III synthase (1995), Eur. J. Biochem., 231, 236-241.
[Alwan 1989] Alwan, A.F.; Mgbeje, B.I.A.; Jordan, P.M. Purification and properties of uroporphyrinogen III synthase (co-synthase) from an overproducing recombinant strain of Escherichia coli K-12 (1989), Biochem. J., 264, 397-402.
[Schubert 2002] Schubert, H.L.; Raux, E.; Matthews, M.A.; Phillips, J.D.; Wilson, K.S.; Hill, C.P.; Warren, M.J. Structural diversity in metal ion chelation and the structure of uroporphyrinogen III synthase (2002), Biochem. Soc. Trans., 30, 595-600.
[Mathews 2001] Mathews, M.A.; Schubert, H.L.; Whitby, F.G.; Alexander, K.J.; Schadick, K.; Bergonia, H.A.; Phillips, J.D.; Hill, C.P. Crystal structure of human uroporphyrinogen III synthase (2001), EMBO J., 20, 5832-5839.
[Roessner 2002] Roessner, C.A.; Ponnamperuma, K.; Scott, A.I. Mutagenesis identifies a conserved tyrosine residue important for the activity of uroporphyrinogen III synthase from Anacystis nidulans (2002), FEBS Lett., 525, 25-28.
[Bishop 2006] Bishop, D.F.; Johansson, A.; Phelps, R.; Shady, A.A.; Ramirez, M.C.; Yasuda, M.; Caro, A.; Desnick, R.J. Uroporphyrinogen III synthase knock-in mice have the human congenital erythropoietic porphyria phenotype, including the characteristic light-induced cutaneous lesions (2006), Am. J. Hum. Genet., 78, 645-658.
[Omata 2004] Omata, Y.; Sakamoto, H.; Higashimoto, Y.; Hayashi, S.; Noguchi, M. Purification and characterization of human uroporphyrinogen III synthase expressed in Escherichia coli (2004), J. Biochem., 136, 211-220.
[Hanaoka 2007] Hanaoka, R.; Dawid, I.B.; Kawahara, A. Cloning and expression of zebrafish genes encoding the heme synthesis enzymes uroporphyrinogen III synthase (UROS) and protoporphyrinogen oxidase (PPO) (2007), DNA Seq., 18, 54-60.
[Wiederholt 2006] Wiederholt, T.; Poblete-Gutierrez, P.; Gardlo, K.; Goerz, G.; Bolsen, K.; Merk, H.F.; Frank, J. Identification of mutations in the uroporphyrinogen III cosynthase gene in German patients with congenital erythropoietic porphyria (2006), Physiol. Res., 55, S85-S92.
[Cunha 2007] Cunha, L.; Kuti, M.; Bishop, D.F.; Mezei, M.; Zeng, L.; Zhou, M.M.; Desnick, R.J. Human uroporphyrinogen III synthase: NMR-based mapping of the active site (2007), Proteins, 71, 855-873.
[Tan 2008] Tan, F.; Cheng, Q.; Saha, K.; Heinemann, I.U.; Jahn, M.; Jahn, D.; Smith, A.G. Identification and characterization of the Arabidopsis gene encoding the tetrapyrrole biosynthesis enzyme uroporphyrinogen III synthase (2008), Biochem. J., 410, 291-299.
[Schubert 2008] Schubert, H.L.; Phillips, J.D.; Heroux, A.; Hill, C.P. Structure and mechanistic implications of a uroporphyrinogen III synthase-product complex (2008), Biochemistry, 47, 8648-8655.
[Fortian 2009] Fortian, A.; Castano, D.; Ortega, G.; Lain, A.; Pons, M.; Millet, O. Uroporphyrinogen III synthase mutations related to congenital erythropoietic porphyria identify a key helix for protein stability (2009), Biochemistry, 48, 454-461.
[Vargas 2008] Vargas, P.D.; Furuyama, K.; Sassa, S.; Shibahara, S. Hypoxia decreases the expression of the two enzymes responsible for producing linear and cyclic tetrapyrroles in the heme biosynthetic pathway (2008), FEBS J., 275, 5947-5959.
[Silva 2008] Silva, P.J.; Ramos, M.J. Comparative density functional study of models for the reaction mechanism of uroporphyrinogen III synthase (2008), J. Phys. Chem. B, 112, 3144-3148.
[Bishop 2010] Bishop, D.F.; Schneider-Yin, X.; Clavero, S.; Yoo, H.W.; Minder, E.I.; Desnick, R.J. Congenital erythropoietic porphyria: a novel uroporphyrinogen III synthase branchpoint mutation reveals underlying wild-type alternatively spliced transcripts (2010), Blood, 115, 1062-1069.
[Clavero 2010] Clavero, S.; Bishop, D.F.; Haskins, M.E.; Giger, U.; Kauppinen, R.; Desnick, R.J. Feline acute intermittent porphyria: a phenocopy masquerading as an erythropoietic porphyria due to dominant and recessive hydroxymethylbilane synthase mutations (2010), Hum. Mol. Genet., 19, 584-596.
[Kang 2009] Kang, T.; Oh, S.; Kim, M.; Lee, J.; Kim, S. Compound heterozygosity for a premature termination codon and missense mutation in the exon 10 of the uroporphyrinogen III cosynthase gene causes a severe phenotype of congenital erythropoietic porphyria (2009), J. Eur. Acad. Dermatol. Venereol., 23, 470-471.
[Ayliffe 2009] Ayliffe, M.A.; Agostino, A.; Clarke, B.C.; Furbank, R.; von Caemmerer, S.; Pryor, A.J. Suppression of the barley uroporphyrinogen III synthase gene by a Ds activation tagging element generates developmental photosensitivity (2009), Plant Cell, 21, 814-831.
[Fortian 2011a] Fortian, A.; Castano, D.; Gonzalez, E.; Lain, A.; Falcon-Perez, J.M.; Millet, O. Structural, thermodynamic, and mechanistical studies in uroporphyrinogen III synthase: Molecular basis of congenital erythropoietic porphyria (2011), Adv. Protein Chem. Struct. Biol., 83, 43-74.
[Peng 2011] Peng, S.; Zhang, H.; Gao, Y.; Pan, X.; Cao, P.; Li, M.; Chang, W. Crystal structure of uroporphyrinogen III synthase from Pseudomonas syringae pv. tomato DC3000 (2011), Biochem. Biophys. Res. Commun., 408, 576-581.
[Vannini 2011] Vannini, V.; Rodriguez, A.; Vera, J.L.; de Valdez, G.F.; Taranto, M.P.; Sesma, F. Cloning and heterologous expression of Lactobacillus reuteri uroporphyrinogen III synthase/methyltransferase gene (cobA/hemD): preliminary characterization (2011), Biotechnol. Lett., 33, 1625-1632.
[Fortian 2011b] Fortian, A.; Gonzalez, E.; Castano, D.; Falcon-Perez, J.M.; Millet, O. Intracellular rescue of the uroporphyrinogen III synthase activity in enzymes carrying the hotspot mutation C73R (2011), J. Biol. Chem., 286, 13127-13133.
[Ben Bdira 2014] Ben Bdira, F.; Gonzalez, E.; Pluta, P.; Lain, A.; Sanz-Parra, A.; Falcon-Perez, J.M.; Millet, O. Tuning intracellular homeostasis of human uroporphyrinogen III synthase by enzyme engineering at a single hotspot of congenital erythropoietic porphyria (2014), Hum. Mol. Genet., 23, 5805-5813.
[Moghbeli 2012] Moghbeli, M.; Maleknejad, M.; Arabi, A.; Abbaszadegan, M.R. Mutational analysis of uroporphyrinogen III cosynthase gene in Iranian families with congenital erythropoietic porphyria (2012), Mol. Biol. Rep., 39, 6731-6735.
[Aguilera 2016] Aguilera, P.; Badenas, C.; Whatley, S.D.; To-Figueras, J. Late-onset cutaneous porphyria in a patient heterozygous for a uroporphyrinogen III synthase gene mutation (2016), Br. J. Dermatol., 175, 1346-1350 .